A compound

[Properties]
* Formula: C18H15O4P
* Exact mass: 326.0708
* Mol weight: 326.28

This compound is Triphenyl phosphate.
KEGG compound C14235

[Cross-references]
* CAS: 115-86-6
* PubChem: 7847045
* NIKKAJI: J2.469D
